Pathway figure: From the extracellular matrix to HIF and from HIF to the extracellular matrix
Paper: A Dialogue between the Hypoxia-Inducible Factor and the Tumor Microenvironment. Frédéric Dayan, et al. Cancer Microenviron. 2008 Dec;1(1):53-68. PMC2654353, Fig. 7
Text mining of the figure suggests these Homo sapiens genes: MTOR, LOXL2, SON, CXCR4, LOX, MMP1

Caption: From the extracellular matrix to HIF and from HIF to the extracellular matrix. a The extracellular matrix (ECM) is an essential component of the physicochemical environment of the cell, and includes fibrous proteins, glycoconjugates, growth factors and hormones. The chemical composition of the ECM can impact on HIF through growth factor stimulation. It has been shown that growth factors, by activating phosphatidylinositol-3-kinase (PI3K), can target mTOR and consequently HIF. As discussed above, the action of mTOR on HIF is a subject of debate. Essentially two options have been proposed: inhibition of HIF translation and/or inhibition of proteasomal degradation. Both converge to activate HIF. Growth factors could also activate HIF through the extracellular-regulated kinase (ERK) pathway. It has been proposed that phosphorylation of HIF by ERK could indirectly increase HIF activity by inhibiting the export of this transcription factor from the nucleus. As a consequence the activation of HIF target genes would be more efficient when HIF is phosphorylated. Moreover the vasoactive hormone angiotensin II has been shown to promote HIF-1α transcription through a protein kinase B (PKB) dependent mechanism. Finally, the physical density of the ECM could also indirectly influence the HIF pathway by modulating the oxygen diffusion length (not shown here). b A variety of HIF-induced genes have been shown to directly play a role on cell motility, invasion and extracellular matrix modulation (blue). A hypothetical mechanism for the loss of cell junctions under hypoxia could implicate the HIF-dependent activation of lysyl oxidase-like 2 (LOXL2) leading to stimulation of Snail. This transcriptional inhibitor could then downregulate E-cadherin (E-cad) and promote invasion. However, the subject of the ECM is also linked to other HIF-dependent actions, for instance, extracellular acidification could participate in mechanisms of invasion. Finally, the growth of neo-vessels, under the control of HIF, is also a crucial element in the penetration of cancer cells into the circulation. Autocrine motility factor (AMF); chemokine receptor CXCR4; receptor tyrosine kinase c-Met; lysyl oxidase (LOX); matrix metalloproteases (MMP)
